Pathogenic mechanisms of radiation-induced oral mucositis (RIOM)
The Effects of Early Nutritional Intervention on Oral Mucositis and Nutritional Status of Patients With Head and Neck Cancer Treated With Radiotherapy. Zhuangzhuang Zheng, et al. Front Oncol. 2020;10:595632. PMC7882690, F1

Pathogenic mechanisms of radiation-induced oral mucositis (RIOM). Amplification of reactive oxygen species (ROS) and inflammatory cytokines occurs mainly through the following three steps: (1) activating the nuclear factor kappa-B (NF-κB) pro-inflammatory pathway, stimulating target gene expression, and producing a large number of inflammatory cytokines, such as tumor necrosis factor alpha (TNF-α), interleukin 1 (IL-1), and IL-6, which activate the ceramide pathway, thereby producing large amounts of sphingomyelinase and ceramide synthase and eventually causing more tissue damage and cell apoptosis; (2) fibronectin breakdown, which stimulates macrophages leading to activation of matrix metalloproteinases (MMPs); (3) impaired mitochondria produce more ROS, which activates NOD-like receptor pyrin domain-containing protein 3 (NLRP3) inflammasome pathway. NLRP3 activates caspase-1, which produces IL-1β and leads to apoptosis.
